Epidermal growth factor receptor pathway in patients with wild-type and mutant BRAF and KRAS
Biomarkers in colorectal cancer: Current clinical utility and future perspectives. Marco Vacante, et al. World J Clin Cases. 2018 Dec 6;6(15):869-881. PMC6288499, F1

Epidermal growth factor receptor pathway in patients with wild-type and mutant BRAF and KRAS. On the right side of the figure, the normal epidermal growth factor receptor (EGFR) pathway is characterized by the binding of growth factor to the EGFR that leads to regular activation of transcription factors and cell-cycle progression; On the left side, mutations in BRAF or KRAS, which are mutually exclusive, cause the activation of the EGFR pathway and therefore an abnormal increase of nuclear signaling and no response to monoclonal antibodies. EGFR: Epidermal growth factor receptor; MEK: Mitogen-activated protein kinase kinase; MAPK: Mitogen-activated protein kinase; MoAb: monoclonal antibodies; WT: Wild type.

Candidate Homo sapiens genes, from OCR of the figure and alias matching: EGFR, KRAS, BRAF
